MNXR109436: biphenyl,NADH2:oxygen oxidoreductase (2,3-hydroxylating)

Reaction: NADH (MNXM10) + H(+) (MNXM1) + biphenyl (MNXM2809) + O2 (MNXM735438) = (2R,3S)-3-phenylcyclohexa-3,5-diene-1,2-diol (MNXM2294) + NAD(+) (MNXM8)
Mass and charge balanced.
Compounds:
- NADH (MNXM10; chebi:57945), C21H27N7O14P2, charge -2, SMILES NC(=O)C1=CN([C@@H]2O[C@H](COP(=O)([O-])OP(=O)([O-])OC[C@H]3O[C@@H](N4C=NC5=C4N=CN=C5N)[C@H](O)[C@@H]3O)[C@@H](O)[C@H]2O)C=CC1
- H(+) (MNXM1; mnx:PROTON), H, charge 1, SMILES [H+]
- biphenyl (MNXM2809; chebi:17097), C12H10, charge 0, SMILES C1=CC=C(C2=CC=CC=C2)C=C1
- O2 (MNXM735438; chebi:15379), O2, charge 0, SMILES O=O
- (2R,3S)-3-phenylcyclohexa-3,5-diene-1,2-diol (MNXM2294; chebi:32922), C12H12O2, charge 0, SMILES O[C@@H]1C(C2=CC=CC=C2)=CC=C[C@@H]1O
- NAD(+) (MNXM8; chebi:57540), C21H26N7O14P2, charge -1, SMILES NC(=O)C1=CC=C[N+]([C@@H]2O[C@H](COP(=O)([O-])OP(=O)([O-])OC[C@H]3O[C@@H](N4C=NC5=C4N=CN=C5N)[C@H](O)[C@@H]3O)[C@@H](O)[C@H]2O)=C1
EC numbers: 1.14.12.18 (biphenyl 2,3-dioxygenase)

The same reaction in each source database:
- KEGG R05263 (biphenyl,NADH2:oxygen oxidoreductase (2,3-hydroxylating)): Biphenyl + Oxygen + NADH + H+ <=> cis-2,3-Dihydro-2,3-dihydroxybiphenyl + NAD+
- MetaCyc 1.14.12.18-RXN: biphenyl + dioxygen + NADH + H+ => cis-3-phenylcyclohexa-3,5-diene-1,2-diol + NAD+
- Rhea 18165: biphenyl + NADH + O2 + H(+) = (2R,3S)-3-phenylcyclohexa-3,5-diene-1,2-diol + NAD(+)
- ModelSEED rxn03575 (biphenyl,NADH2:oxygen oxidoreductase (2,3-hydroxylating); R05263; biphenyl 2,3-dioxygenase; biphenyl dioxygenase; biphenyl,NADH:oxygen oxidoreductase (2,3-hydroxylating)): NADH + O2 + H+ + Biphenyl = NAD + cis-2,3-Dihydro-2,3-dihydroxybiphenyl
